Gucy1a2 (MGI:MGI:2660877)
Organism: Mus musculus
Type: Gene Ontology causal activity model

Annotated activities:
- Gucy1a2 acts causally upstream of or within positive regulation of nitric oxide-cGMP mediated signal transduction [mutant phenotype: PMID 16614755]